Transcription factor: DSC1 (desmocollin 1)
Species: Homo sapiens
Database: OmniPath curated transcription factor targets

Targets, with the resources that list them (1):
- DDX25 (DEAD-box helicase 25): KEGG
